Organism: Streptomyces coelicolor A3(2)
Source: Abasy Atlas

Targets (2):
- actII-4 (SCO5085), actinorhodin cluster activator protein: strong evidence
- redD (SCO5877), transcriptional regulator RedD: strong evidence

Regulon: SCO1480 regulon
